Compound: Bis(chloromethyl) ether
KEGG compound C19158
Also called: BCME

## Properties
Formula: C2H4Cl2O
Exact mass: 113.9639
Mol weight: 114.96

## Cross-references
CAS: 542-88-1
PubChem: 124489830
ChEBI: 82270
